Equation: 5alpha-cholest-7-en-3-one + S-adenosyl-L-methionine = 4alpha-methyl-5alpha-cholest-7-en-3-one + S-adenosyl-L-homocysteine + H(+)
Left side:
- 5alpha-cholest-7-en-3-one [lathosterone]: CHEBI:71550; formula C27H44O, charge 0; SMILES CC(C)CCC[C@@H](C)[C@H]1CC[C@H]2C3=CC[C@H]4CC(=O)CC[C@]4(C)[C@H]3CC[C@]12C
- S-adenosyl-L-methionine [S-adenosyl-L-methionine zwitterion]: CHEBI:59789; formula C15H23N6O5S, charge 1; SMILES C[S+](CC[C@H]([NH3+])C(=O)[O-])C[C@H]1O[C@@H](n2cnc3c(N)ncnc32)[C@H](O)[C@@H]1O
Right side:
- 4alpha-methyl-5alpha-cholest-7-en-3-one [4α-methyllathosterone]: CHEBI:16495; formula C28H46O, charge 0; SMILES CC(C)CCC[C@@H](C)[C@H]1CC[C@H]2C3=CC[C@H]4[C@H](C)C(=O)CC[C@]4(C)[C@H]3CC[C@]12C
- S-adenosyl-L-homocysteine [S-adenosyl-L-homocysteine zwitterion]: CHEBI:57856; formula C14H20N6O5S, charge 0; SMILES Nc1ncnc2c1ncn2[C@@H]1O[C@H](CSCC[C@H]([NH3+])C(=O)[O-])[C@@H](O)[C@H]1O
- H(+) [hydron]: CHEBI:15378; formula H, charge 1; SMILES [H+]
Reaction SMILES (left to right): [H][C@@]12C/C=C3\[C@]([H])(CC[C@@]4(C)[C@@]3([H])CC[C@]4([H])[C@H](C)CCCC(C)C)[C@@]1(C)CCC(=O)C2.C[S+](CC[C@H]([NH3+])C(=O)[O-])C[C@H]1O[C@@H](N2C=NC3=C2N=CN=C3N)[C@H](O)[C@@H]1O>>[H][C@@]12CC[C@]([H])([C@H](C)CCCC(C)C)[C@@]1(C)CC[C@@]1([H])/C2=C\C[C@@]2([H])[C@H](C)C(=O)CC[C@]12C.NC1=NC=NC2=C1N=CN2[C@@H]1O[C@H](CSCC[C@H]([NH3+])C(=O)[O-])[C@@H](O)[C@H]1O.[H+]
Status: approved, chemically balanced.

Enzymes curated in Swiss-Prot (1 proteins, 1 organisms):
- Caenorhabditis elegans: strm-1 (Q9TYP1; physiological direction left-to-right; experimental; PMID:19531354)

Literature: PMID:19531354

Enzyme classification: EC 2.1.1.406, sterol 4-C-methyltransferase
Cross-references: MetaCyc RXN-25499; KEGG R13616
Rhea entry RHEA:35483.
